A biochemical reaction

[Equation]
ATP + Guanidinoethyl methyl phosphate <=> ADP + N'-Phosphoguanidinoethyl methyl phosphate

[Compounds]
ATP (C00002, C10H16N5O13P3)
ADP (C00008, C10H15N5O10P2)
Guanidinoethyl methyl phosphate (C04071, C4H12N3O4P)
N'-Phosphoguanidinoethyl methyl phosphate (C04503, C4H13N3O7P2)

[Substrate-product pairs]
ATP / ADP (RC00002)
Guanidinoethyl methyl phosphate / N'-Phosphoguanidinoethyl methyl phosphate (RC00203)

Name of this reaction: ATP:guanidinoethyyl-methyl-phosphate phosphotransferase
KEGG reaction R04388

[Enzymes]
opheline kinase (EC 2.7.3.7)

[Cross-references]
RHEA: 17556
